succinylglutamate semialdehyde dehydrogenase (Methylmalonate-semialdehyde dehydrogenase [acylating], mitochondrial, ALDH6B2, UniProt Q0WM29)

Organism: Arabidopsis thaliana
EC: 1.2.1.27

Reactions catalysed:
N2-Succinyl-L-glutamic acid 5-semialdehyde + Water + NAD => 2 Hydrogen Ion + NADH +  N2-succinylglutamate